microRNA: hsa-miR-136-3p
Species: Homo sapiens
Database: miRTarBase
Content: experimentally tested microRNA to target interactions; genes are those of the organism named

Repressed targets with strong evidence (2):
- BMPR1B (bone morphogenetic protein receptor type 1B): Luciferase reporter assay, qRT-PCR, Immunoprecipitaion (IP) (site GAGUAAGAUAUUAUGGAUGAUAA//GAGUAAGAUAUUAUGGAUGAUAA); PMID 38851743
- NOTCH3 (notch receptor 3): Luciferase reporter assay, qRT-PCR (site TTTTTTACAAAATATATATATGGAGAT, TTTTTTATGGGGTATATATCGTTGTAT); PMID 27887917

Weak evidence from HITS-CLIP, PMID 19536157 (4):
TRAF1, CAVIN1, PPIP5K2, IQGAP1

Weak evidence from HITS-CLIP, PMID 23313552 (2):
NUDT16, POLR3D

Weak evidence from HITS-CLIP, PMID 23824327 (10):
- ERP44 (endoplasmic reticulum protein 44)
- FAM227A (family with sequence similarity 227 member A)
- HOXB6 (homeobox B6)
- KDM5A (lysine demethylase 5A)
- PAOX (polyamine oxidase)
- PHF1 (PHD finger protein 1)
- PLXDC2 (plexin domain containing 2)
- RAB3GAP2 (RAB3 GTPase activating non-catalytic protein subunit 2)
- REL (REL proto-oncogene, NF-kB subunit)
- TTLL7 (tubulin tyrosine ligase like 7)

Weak evidence from HITS-CLIP, PMID 24374217 (11):
- ASAP1 (ArfGAP with SH3 domain, ankyrin repeat and PH domain 1)
- CAND1 (cullin associated and neddylation dissociated 1)
- CANX (calnexin)
- COPS4 (COP9 signalosome subunit 4)
- FMN1 (formin 1)
- GTF2F1 (general transcription factor IIF subunit 1)
- HNRNPC (heterogeneous nuclear ribonucleoprotein C)
- LTAP1 (lipid transport auxiliary protein 1)
- TGFBR3 (transforming growth factor beta receptor 3)
- UBE3C (ubiquitin protein ligase E3C)
- ZRANB1 (zinc finger RANBP2-type containing 1)

Weak evidence from HITS-CLIP, PMID 27418678 (1):
- GABRA4 (gamma-aminobutyric acid type A receptor subunit alpha4)

Weak evidence from PAR-CLIP, PMID 20371350 (3):
- C1orf21 (chromosome 1 open reading frame 21)
- G6PC1 (glucose-6-phosphatase catalytic subunit 1)
- KLHL28 (kelch like family member 28)

Weak evidence from PAR-CLIP, PMID 21572407 (1):
- HOXA9 (homeobox A9)

Weak evidence from PAR-CLIP, PMID 22012620 (4):
- PARP11 (poly(ADP-ribose) polymerase family member 11)
- SCN1B (sodium voltage-gated channel beta subunit 1)
- SOX5 (SRY-box transcription factor 5)
- UHMK1 (U2AF homology motif kinase 1)

Weak evidence from PAR-CLIP, PMID 23446348 (3):
OPN5, CREBRF, DVL3

Weak evidence from PAR-CLIP, PMID 23592263 (3):
PRPF38B, RWDD2A, STX11

Weak evidence from PAR-CLIP, PMID 23708386 (2):
MUC20, SOX11

Weak evidence from PAR-CLIP, PMID 24398324 (1):
MYLK

Weak evidence from PAR-CLIP, PMID 26701625 (1):
- S100A16 (S100 calcium binding protein A16)

Weak evidence from PAR-CLIP, PMID 27292025 (1):
- ITGA3 (integrin subunit alpha 3)
